(1R,2R,4S)-Iso-dihydrocarveol
KEGG compound C11411

[Properties]
- Formula: C10H18O
- Exact mass: 154.1358
- Mol weight: 154.25

[Reactions]
- (1R,2R,4S)-Iso-dihydrocarveol + NAD+ <=> (1R,4S)-Iso-dihydrocarvone + NADH + H+ (R06377, EC 1.1.1.296)

[Pathways]
- Limonene and pinene degradation (map00903)

[Classification]
- Lipids > PR  Prenol lipids > PR01 Isoprenoids > PR0102 C10 isoprenoids (monoterpenes) > PR010209 Menthane monoterpenoids

[Cross-references]
- PubChem: 13585
- ChEBI: 150
- J-GLOBAL: J759.143H
